L-methionine biosynthesis II

Organisms with evidence: Arabidopsis thaliana
Source: PlantCyc 17.0

Identifier: PWY-702
Pathway class: L-methionine De Novo Biosynthesis
Part of: superpathway of L-lysine, L-threonine and L-methionine biosynthesis II
Linked pathways: L-methionine -> S-adenosyl-L-methionine biosynthesis; L-homoserine -> L-homoserine biosynthesis
References: PMID 11788756, 9531508, 9636232, 10747987

Summary:
Methionine biosynthesis in plants differs from that in microorganisms. O-phospho-homoserine, instead of O-succinyl-homoserine, is the intermediate converting homoserine to cystathionine. Plants can utilize 5-methyltetrahydropteroyltriglutamate, S-methylmethionine, and S-adenosylmethionine as methyl donors in converting homocysteine to methionine.

Steps:
1. L-homoserine + ATP => H+ + O-phospho-L-homoserine + ADP (EC 2.7.1.39; HOMOSERKIN-RXN)
   enzyme: homoserine kinase [Arabidopsis thaliana], encoded by HSK (AT2G17265); located in chloroplast; evidence: PMID 10562426. Note: The Arabidopsis homoserine kinase is most likely located in the chloroplast given that the protein has a plastid transit peptide. The protein is encoded by a single gene in the Arabidopsis genome.
2. L-cysteine + O-phospho-L-homoserine => L-cystathionine + phosphate (EC 2.5.1.48; CYSPH-RXN)
   enzyme: cystathionine γ-synthase [Arabidopsis thaliana], encoded by AT3G01120
3. L-cystathionine => 2-aminoprop-2-enoate + L-homocysteine (EC 4.4.1.8; RXN-15131)
   enzyme: L-cystathione β-lyase [Spinacia oleracea], gene not recorded. Note: A partially purified protein extract (Enzyme I) from spinach (Spinacea oleracea) was able catalyze the α,β-elimination of selenocystathionine, cystathionine, and a few related compounds. Its α,β-cleavage activity in the presence of 5 mM L-cystathionine was 3.7 nmol/min/ml of extract and in the presence of 3 mM L-selenocystathionine it was 2.5 nmol/min/ml of extract. It a Km of 0.48 mM for L-cystathionine and 0.35 mM for L-selenocystathionine. Thi enzyme can also act on L-cystine and DL-selenocystine, but it does not use serine, homoserine, methionine, or selenomethionine as a substrate.
4. 2-aminoprop-2-enoate => 2-iminopropanoate (RXN-15124; spontaneous)
5. 2-iminopropanoate + H2O => pyruvate + ammonium (EC 3.5.99.10; RXN-15127; spontaneous)
6. 5-methyltetrahydropteroyl tri-L-glutamate + L-homocysteine => tetrahydropteroyl tri-L-glutamate + L-methionine (EC 2.1.1.14; HOMOCYSMET-RXN)
   enzyme: methionine synthase [Arabidopsis thaliana], encoded by AT3G03780; evidence: PMID 15024005. Note: Arabidopsis contains three isoforms of methionine synthase, one located in the chloroplast and involved in de novo methionine synthesis (AtMS3), and the other two in the cytosol which are involved in the SAM cycle (AtMS1 and AtMS2). The vitamin B12-independent methionine synthases AtMS1 and AtMS2 have a clear substrate preference with polyglutamate forms of 5-methyltetrahydrofolate as the methyl donor. The monoglutamate form is not efficiently accepted.
   enzyme: methionine synthase [Catharanthus roseus], encoded by metE; evidence: PMID 7601135. Note: There are two types of methionine synthase, cobalamin (vitamin B12) -dependent and cobalamin-independent. Plants, not able to synthesize cobalamin, only have the cobalamin-independent enzyme. The C. roseus methionine synthase was shown not require cobalamin for activity. The enzyme accepts triglutamate form of methyltetrahydrofolate as the methyl donor, but not the monoglutamate form. The plant enzyme displayed different enzyme properties compared to the E.coli MetE. The bacteria enzyme requires phosphate in millimolar range for enzyme activity, whereas the plant enzyme does not need phosphate. Phosphate in 10 mM concentration however has an inhibitory effect on the plant enzyme. The bacteria enzyme requires Mg2+ for full activity, whereas the plant enzyme does not require divalent cations for full activity.
   enzyme: methionine synthase [Solanum tuberosum], encoded by StMS1
   enzyme: 5-methyltetrahydropteroyltriglutamate:homocysteine S-methyltransferase [Arabidopsis thaliana], encoded by AT5G17920; evidence: PMID 15024005. Note: Arabidopsis contains three isoforms of methionine synthase, one located in the chloroplast and involved in de novo methionine synthesis (AtMS3), and the other two in the cytosol which are involved in the SAM cycle (AtMS1 and AtMS2). The vitamin B12-independent methionine synthases AtMS1 and AtMS2 have a clear substrate preference with polyglutamate forms of 5-methyltetrahydrofolate as the methyl donor. The monoglutamate form is not efficiently accepted.
   follows step 3

Genes (6): HSK, AT3G01120, AT3G03780, metE, StMS1, AT5G17920
